MNXR199725: hydroperoxy icosatetraenoate isomerase

Reaction: a (9R)-HPODE-acylceramide (MNXM1562664) = an epoxylated acylceramide (MNXM1562869)
Mass and charge balanced.
EC numbers: 5.4.4.7 (hydroperoxy icosatetraenoate isomerase)

The same reaction in each source database:
- MetaCyc RXN-23032: a (9R)-HPODE-acylceramide => an epoxylated acylceramide
